Organism: Pseudomonas aeruginosa PAO1
Source: PAMDB

Proteins:
probable AMP-binding enzyme (PA4198); Fatty acid oxidation complex subunit alpha (fadB, PA3014); probable 3-hydroxyacyl-CoA dehydrogenase (PA5188); probable 3-hydroxyacyl-CoA dehydrogenase (PA1737)

Metabolites:
3-%5b(3aS,4S,5R,7aS)-5-hydroxy-7a-methyl-1-oxo-octahydro-1H-indene-4-carboxylate; acetyl-CoA; 3-%5b(3aS,4S,5R,7aS)-5-hydroxy-7a-methyl-1-oxo-octahydro-1H-inden-4-yl%5d-3-oxopropanoyl-CoA; 3-%5b(3aS,4S,5R,7aS)-5-hydroxy-7a-methyl-1-oxo-octahydro-1H-inden-4-yl%5d-3-hydroxypropanoyl-CoA; (2E)-3-%5b(3aS,4S,5R,7aS)-5-hydroxy-7a-methyl-1-oxo-octahydro-1H-inden-4-yl%5dprop-2-enoyl-CoA; NADP+; 5-hydroxy-3-%5b(3aS,4S,5R,7aS)-7a-methyl-1,5-dioxo-octahydro-1H-inden-4-yl%5dpropanoyl-CoA; NADPH; ATP; 3-%5b(3aS,4S,7aS)-7a-methyl-1,5-dioxo-octahydro-1H-inden-4-yl%5dpropanoyl-CoA; AMP; diphosphate; coenzyme+A; propanoyl-CoA; (S)-4-hydroxy-2-oxohexanoate; pyruvate; propanal; 3-%5b(3aS,4S,7aS)-7a-methyl-1,5-dioxo-octahydro-1H-inden-4-yl%5dpropanoate; (2Z,4Z)-2-hydroxyhexa-2,4-dienoate; (1E,2Z)-3-hydroxy-5,9,17-trioxo-4,5:9,10-disecoandrosta-1+(10),2-dien-4-oate; FMNH2; 3,4-dihydroxy-9,10-secoandrosta-1,3,5(10)-triene-9,17-dione; FMN; 3-hydroxy-9,10-secoandrosta-1,3,5(10)-triene-9,17-dione; androst-4-ene-3,17-dione; H+; NADH; oxygen; androsta-1,4-diene-3,17-dione; 9alpha-hydroxyandrosta-1,4-diene-3,17-dione; NAD+; H2O

Pathway: androstenedione degradation (PWY-6944)